Organism: Clostridium perfringens (strain ATCC 13124 / DSM 756 / JCM 1290 / NCIMB 6125 / NCTC 8237 / Type A)

Member: Bifunctional protein GlmU, gene glmU (CPF_2813), UniProt Q0TMG3, EC 2.7.7.23, 2.3.1.157
  alpha-D-glucosamine 1-phosphate + acetyl-CoA = N-acetyl-alpha-D-glucosamine 1-phosphate + CoA + H(+) [RHEA:13725]
  N-acetyl-alpha-D-glucosamine 1-phosphate + UTP + H(+) = UDP-N-acetyl-alpha-D-glucosamine + diphosphate [RHEA:13509]
  Cofactors: Mg(2+)
  Location: Cytoplasm
  Function: Catalyzes the last two sequential reactions in the de novo biosynthetic pathway for UDP-N-acetylglucosamine (UDP-GlcNAc). The C-terminal domain catalyzes the transfer of acetyl group from acetyl coenzyme A to glucosamine-1-phosphate (GlcN-1-P) to produce N-acetylglucosamine-1-phosphate (GlcNAc-1-P), which is converted into UDP-GlcNAc by the transfer of uridine 5-monophosphate (from uridine 5-triphosphate), a reaction catalyzed by the N-terminal domain.
  Evidence for the pathway: by sequence model

Pathway: LPS lipid A biosynthesis (bacterial outer membrane biogenesis) in Clostridium perfringens (strain ATCC 13124 / DSM 756 / JCM 1290 / NCIMB 6125 / NCTC 8237 / Type A).
